Pathway figure: Hepatocyte nuclear factor 4-Alpha: a key regulator in liver carcinogenesis
Paper: Hepatocyte nuclear factor 4-Alpha: a key regulator in liver carcinogenesis. Hayam Hamdy, et al. Cell Oncol (Dordr). 2025 May 20;48(4). PMC12238214, F6
Candidate Homo sapiens genes, from OCR of the figure and alias matching: NDUFA13, HNF4A, IL6

Caption: HNF4α Depletion Mediated by p-STAT3 Signaling in Hepatocytes Drives Metabolic Disruption and HCC Progression: Pro-inflammatory cytokines, such as IL-1β, IL-6, and TNF-α, secreted by macrophages and infiltrating T cells, activate the p-STAT3 signaling pathway in hepatocytes. This activation downregulates HNF4α, a key regulator of liver metabolism and tumor suppression. ultimately contributing to HCC progression. Created with BioRender (BioRender.com)
